IMP biosynthesis via de novo pathway in Variovorax paradoxus (strain S110)

Class: Purine metabolism

Sub-pathway: 5-formamido-1-(5-phospho-D-ribosyl)imidazole-4-carboxamide from 5-amino-1-(5-phospho-D-ribosyl)imidazole-4-carboxamide (10-formyl THF route)
Step 1 of 1: Bifunctional purine biosynthesis protein PurH, gene purH (Vapar_4630), UniProt C5CL84, EC 2.1.2.3, 3.5.4.10
  (6R)-10-formyltetrahydrofolate + 5-amino-1-(5-phospho-beta-D-ribosyl)imidazole-4-carboxamide = 5-formamido-1-(5-phospho-D-ribosyl)imidazole-4-carboxamide + (6S)-5,6,7,8-tetrahydrofolate [RHEA:22192]
  IMP + H2O = 5-formamido-1-(5-phospho-D-ribosyl)imidazole-4-carboxamide [RHEA:18445]
  Evidence for the pathway: by sequence model

Sub-pathway: IMP from 5-formamido-1-(5-phospho-D-ribosyl)imidazole-4-carboxamide
Step 1 of 1: Bifunctional purine biosynthesis protein PurH, gene purH (Vapar_4630), UniProt C5CL84, EC 2.1.2.3, 3.5.4.10
  (6R)-10-formyltetrahydrofolate + 5-amino-1-(5-phospho-beta-D-ribosyl)imidazole-4-carboxamide = 5-formamido-1-(5-phospho-D-ribosyl)imidazole-4-carboxamide + (6S)-5,6,7,8-tetrahydrofolate [RHEA:22192]
  IMP + H2O = 5-formamido-1-(5-phospho-D-ribosyl)imidazole-4-carboxamide [RHEA:18445]
  Evidence for the pathway: by sequence model

Sub-pathway: N(2)-formyl-N(1)-(5-phospho-D-ribosyl)glycinamide from N(1)-(5-phospho-D-ribosyl)glycinamide (formate route)
Step 1 of 1: Formate-dependent phosphoribosylglycinamide formyltransferase, gene purT (Vapar_4943), UniProt C5CP83, EC 6.3.1.21
  N(1)-(5-phospho-beta-D-ribosyl)glycinamide + formate + ATP => N(2)-formyl-N(1)-(5-phospho-beta-D-ribosyl)glycinamide + ADP + phosphate + H(+) [RHEA:24829]
  Function: Involved in the de novo purine biosynthesis. Catalyzes the transfer of formate to 5-phospho-ribosyl-glycinamide (GAR), producing 5-phospho-ribosyl-N-formylglycinamide (FGAR). Formate is provided by PurU via hydrolysis of 10-formyl-tetrahydrofolate.
  Evidence for the pathway: by sequence model
